Organism: Saccharomyces cerevisiae S288C
Assembly: Heteropentamer

Components:
1. BUD14 (Bud site selection protein 14, UniProt P27637), 2 copies
2. KEL1 (Kelch repeat-containing protein 1, UniProt P38853), 2 copies
3. KEL2 (Kelch repeat-containing protein 2, UniProt P50090), 1 copy

Evidence: biological system reconstruction evidence based on inference from background scientific knowledge used in manual assertion (ECO:0005547)
References: PMID 24828508

Complex: Kelch-containing Formin Regulatory Complex
Complex Portal accession: CPX-36
Also called: KFRC; Bud14-Kel1-Kel2 complex

Regulates BNR1 (P40450)-mediated actin cable formation, polarized cell growth, and cytokinesis. Localizes to the bud neck and cortex and binds to the FH2 domain of the formin, displacing BNR1 from the growing ends of actin filaments to control actin cable architecture. Actin cables serve as linear tracks for myosin V-based transport of secretory vesicles, organelles, and daughter-specific transcripts to the bud, as well as guiding astral microtubule plus ends to the cell cortex to position and orient the mitotic spindle

Properties: The Kelch-containing formin regulatory complex is composed of Bud14, Kel1, and Kel2 in a 2:2:1 ratio. It has a sedimentation coefficient of 15.5 S and a Stokes radius of 8.33. Its calculated mass is 527 kDa.

Gene Ontology: cellular bud tip (GO:0005934); cellular bud neck (GO:0005935); regulation of formin-nucleated actin cable assembly (GO:0090337); Kelch-containing formin regulatory complex (GO:1990615); regulation of cytokinesis (GO:0032465); regulation of vesicle-mediated transport (GO:0060627)